A biochemical reaction

## Equation
ATP + 2-Dehydro-3-deoxy-D-gluconate <=> ADP + 2-Dehydro-3-deoxy-6-phospho-D-gluconate

## Compounds
ATP (C00002, C10H16N5O13P3)
ADP (C00008, C10H15N5O10P2)
2-Dehydro-3-deoxy-D-gluconate (C00204, C6H10O6)
2-Dehydro-3-deoxy-6-phospho-D-gluconate (C04442, C6H11O9P)

## Substrate-product pairs
ATP / ADP (RC00002)
2-Dehydro-3-deoxy-D-gluconate / 2-Dehydro-3-deoxy-6-phospho-D-gluconate (RC00017)

## Pathways
Pentose phosphate pathway (map00030)
Metabolic pathways (map01100)
Microbial metabolism in diverse environments (map01120)
Carbon metabolism (map01200)

## Modules
Glucuronate degradation, glucuronate => pyruvate + glyceraldehyde-3P (M00061)
Semi-phosphorylative Entner-Doudoroff pathway, gluconate => glycerate-3P (M00308)
Galacturonate degradation, bacteria, galacturonate => pyruvate + glyceraldehyde-3P (M00631)
Semi-phosphorylative Entner-Doudoroff pathway, gluconate/galactonate => glycerate-3P (M00633)

This reaction is ATP:2-dehydro-3-deoxy-D-gluconate 6-phosphotransferase.
KEGG reaction R01541

## Enzymes
2-dehydro-3-deoxyglucono/galactono-kinase (EC 2.7.1.178)
2-dehydro-3-deoxygluconokinase (EC 2.7.1.45)

## Orthologs
2-dehydro-3-deoxygluconokinase (kdgK, K00874): E. coli kdgK
2-dehydro-3-deoxyglucono/galactono-kinase (sskdgK, K18126)
2-dehydro-3-deoxyglucono/galactono-kinase (kdgK1_2, K28886)

## Cross-references
RHEA: 14800
